MNXR203471: reaction in the MetaNetX namespace

Reaction: UDP-N-acetyl-alpha-D-galactosamine (MNXM1100890) + a 3-O-{alpha-Neu5Ac-(2->3)-beta-D-Gal-(1->3)-[alpha-Neu5Ac-(2->6)]-alpha-D-GalNAc}-L-seryl-[protein] (MNXM1135012) = UDP (MNXM1102128) + a 3-O-{[alpha-Neu5Ac-(2->3)]-beta-D-GalNAc-(1->4)-beta-D-Gal-(1->3)-[alpha-Neu5Ac-(2->6)]-alpha-D-GalNAc}-L-seryl-[protein] (MNXM1563479)
Not balanced or not checked.

The same reaction in each source database:
- Rhea 81955: a 3-O-{alpha-Neu5Ac-(2->3)-beta-D-Gal-(1->3)-[alpha-Neu5Ac-(2->6)]-alpha-D-GalNAc}-L-seryl-[protein] + UDP-N-acetyl-alpha-D-galactosamine = a 3-O-{[alpha-Neu5Ac-(2->3)]-beta-D-GalNAc-(1->4)-beta-D-Gal-(1->3)-[alpha-Neu5Ac-(2->6)]-alpha-D-GalNAc}-L-seryl-[protein] + UDP + H(+)
